An enzyme

Reaction:
* a long-chain alkane + FMNH2 + O2 = a long-chain primary alcohol + FMN + H2O

Substrates:
* long-chain alkane; FMNH2; O2

Products:
* long-chain primary alcohol; FMN; H2O

This enzyme is long-chain alkane monooxygenase.
EC 1.14.14.28
Class: Oxidoreductases > Acting on paired donors, with incorporation or reduction of molecular oxygen > With reduced flavin or flavoprotein as one donor, and incorporation of one atom of oxygen into the other donor
Systematic name: long-chain-alkane,FMNH2:oxygen oxidoreductase

Comment:
* The enzyme, characterized from the bacterium Geobacillus thermodenitrificans NG80-2, is capable of converting alkanes ranging from C15 to C36 into their corresponding primary alcohols [1,2]. The FMNH2 cofactor is provided by an FMN reductase [3].

Orthologs:
* long-chain alkane monooxygenase (ladA, K20938)

History:
* EC 1.14.14.28 created 2016

References:
* Feng L et al. Genome and proteome of long-chain alkane degrading Geobacillus thermodenitrificans NG80-2 isolated from a deep-subsurface oil reservoir. Proc Natl Acad Sci U S A 104:5602-7 (2007) PMID:17372208
* Li L et al. Crystal structure of long-chain alkane monooxygenase (LadA) in complex with coenzyme FMN: unveiling the long-chain alkane hydroxylase. J Mol Biol 376:453-65 (2008) PMID:18164311
* Dong Y et al. Engineering of LadA for enhanced hexadecane oxidation using random- and site-directed mutagenesis. Appl Microbiol Biotechnol 94:1019-29 (2012) PMID:22526792
